EC 1.11.1.13: manganese peroxidase (BRENDA) (part 8 of 10)
Reaction: 2 Mn(II) + 2 H+ + H2O2 = 2 Mn(III) + 2 H2O

Protein in Phanerochaete flavidoalba: studied in [Hofrichter 2002, de la Rubia 2002]
Substrates and products in Phanerochaete flavidoalba: Mn2+ + H+ + H2O2 -> Mn3+ + H2O [Hofrichter 2002]; 2,2'-azino-bis(3-ethylbenzothiazoline)-6-sulphonate + H2O2 -> ? (reaction with and without Mn2+) [de la Rubia 2002]; 2,6-dimethoxyphenol + H2O2 -> ? (reaction in presence of Mn2+) [de la Rubia 2002]; 4-aminophenol + H2O2 -> ? (reaction in presence of Mn2+) [de la Rubia 2002]; 4-methoxyphenol + H2O2 -> ? (reaction in presence of Mn2+) [de la Rubia 2002]; alpha-naphthol + H2O2 -> ? (reaction in presence of Mn2+) [de la Rubia 2002]; catechol + H2O2 -> ? (reaction in presence of Mn2+) [de la Rubia 2002]; guaiacol + H2O2 -> ? (reaction in presence of Mn2+) [de la Rubia 2002]; Mn2+ + H2O2 -> Mn3+ + H2O [de la Rubia 2002]; Mn2+ + hydroquinone -> ? [de la Rubia 2002]; Mn2+ + methylhydroquinone -> ? [de la Rubia 2002]; no activity with veratryl alcohol [de la Rubia 2002]; vanillylacetone + H2O2 -> ? (reaction in presence of Mn2+) [de la Rubia 2002]
Metals and ions in Phanerochaete flavidoalba: Mn2+ (required for oxidation of 2,6-dimethoxyphenol, 4-methoxyphenol, 4-aminophenol, guaiacol, alpha-naphthol, vanillylacetone and catechol) [de la Rubia 2002]
KM in Phanerochaete flavidoalba: 0.00847 mM for 2,6-dimethoxyphenol [de la Rubia 2002]; 0.05188 mM for Mn2+ [de la Rubia 2002]
kcat in Phanerochaete flavidoalba: 0.22 s-1 for Mn2+ [de la Rubia 2002]; 3.98 s-1 for 2,6-dimethoxyphenol [de la Rubia 2002]
Molecular weight in Phanerochaete flavidoalba: 45000 Da [Hofrichter 2002]
pI in Phanerochaete flavidoalba: 2.8 [de la Rubia 2002]
Purification in Phanerochaete flavidoalba: isoenzyme MnP2 [de la Rubia 2002]
Names used in Phanerochaete flavidoalba: MnP2 [de la Rubia 2002]

Protein in Deuteromycotina sp.: fungi IZU-154, FERM BP-1859, hyperlignolytic fungus IZU-154, belongs to the family Deuteromycotina and is deposited as the strain name of NK-1148, 4 isoenzymes [Matsubara 1996]; studied in [Hofrichter 2002]
Natural substrates and products in Deuteromycotina sp.: Mn2+ + H+ + H2O2 -> Mn3+ + H2O (important component of lignin degradation system) [Matsubara 1996, Hofrichter 2002]
Substrates and products in Deuteromycotina sp.: Mn2+ + H+ + H2O2 -> Mn3+ + H2O (product: product Mn3+ possibly migrates into polymer molecules, such as lignin, nylon and melanin, and initiates nonspecific oxidation) [Matsubara 1996]; Mn2+ + H+ + H2O2 -> Mn3+ + H2O (product: Mn3+ oxidizes 2,6-dimethoxyphenol) [Matsubara 1996]; structural properties [Matsubara 1996]; Mn2+ + H+ + H2O2 -> Mn3+ + H2O [Hofrichter 2002]
Metals and ions in Deuteromycotina sp.: Ca2+ (MnP has 2 structural calcium ions) [Matsubara 1996]
KM in Deuteromycotina sp.: 0.0447 mM for Mn2+ [Matsubara 1996]
kcat in Deuteromycotina sp.: 161 s-1 for Mn2+ [Matsubara 1996]
Localisation in Deuteromycotina sp.: extracellular [Matsubara 1996, Hofrichter 2002]
Post-translational modification in Deuteromycotina sp.: glycoprotein (Asn-130 follows general rule of the N-glycosylation site) [Matsubara 1996]; proteolytic modification (leader sequence at the N-terminus: first 24 amino acids possess characteristics of signal peptides) [Matsubara 1996]; glycoprotein [Hofrichter 2002]
Subunits in Deuteromycotina sp.: x * 43000, SDS-PAGE [Matsubara 1996]
Molecular weight in Deuteromycotina sp.: 43000 Da (x * 43000, SDS-PAGE) [Matsubara 1996]; 43000 Da [Hofrichter 2002]
pH optimum in Deuteromycotina sp.: 4 isoenzymes: pI 5.1, 4.9, 4.5 and 3.7 [Matsubara 1996]
Temperature optimum in Deuteromycotina sp.: 30 °C (assay at) [Matsubara 1996]
Cloning in Deuteromycotina sp.: isolation of the cDNAs encoding MnP isoenzymes: coding sequences of IZ-MnP1 cDNA with 1152 bp and IZ-MnP2 cDNA with 1155 bp in length, 2 copies of DNA encoding MnP isoenzymes exist in genomic DNA, 4 isoenzymes are generated as products of 2 genes by the difference of posttranslational modification [Matsubara 1996]
Application in Deuteromycotina sp.: environmental protection (degradation of recalcitrant high-molecular-mass compounds, such as nylon and melanin, degradation of xenobiotic compounds, bioremediation, decolorization of wastewater) [Matsubara 1996]; paper production (biobleaching of kraft pulp) [Matsubara 1996]

Protein in Phanerochaete sordida: white rot fungus, syn. Corticium sordidum, strain HHB-8922-sp, 3 isoenzymes: MnPI, MnPII and MnPIII [Ruttimann-Johnson 1994]; studied in [Hofrichter 2002, Wang 2011]
Natural substrates and products in Phanerochaete sordida: Mn2+ + H+ + H2O2 -> Mn3+ + H2O (involved in lignin-degradation) [Hofrichter 2002]
Substrates and products in Phanerochaete sordida: Mn2+ + H+ + H2O2 -> Mn3+ + H2O (product: Mn3+ oxidizes vanillylacetone) [Ruttimann-Johnson 1994]; Mn2+ + H+ + H2O2 -> Mn3+ + H2O (product: Mn3+ oxidizes lignin) [Hofrichter 2002]; 2 Mn2+ + H2O2 + aflatoxin B1 -> 2 Mn3+ + aflatoxin B1-8,9-dihydrodiol (maximum elimination of 86.0% of aflatoxin B1 is observed after 48 h in a reaction mixture containing 5 nkat of enzyme, and the addition of Tween 80 enhances elimination. The treatment of aflatoxin B1 by 20 nkat MnP reduces the mutagenic activity by 69.2%. Analysis suggests that aflatoxin B1 is first oxidized to aflatoxin B1-8,9-epoxide and then hydrolyzed to aflatoxin B1-8,9-dihydrodiol) [Wang 2011]
Cofactors in Phanerochaete sordida: heme (heme protein) [Ruttimann-Johnson 1994, Hofrichter 2002]
Metals and ions in Phanerochaete sordida: MnP is induced by Mn2+ [Ruttimann-Johnson 1994]
Activators (+) in Phanerochaete sordida: production of MnP is induced by nitrogen limitation and by oxygen [Ruttimann-Johnson 1994]
Localisation in Phanerochaete sordida: extracellular [Ruttimann-Johnson 1994, Hofrichter 2002]
Post-translational modification in Phanerochaete sordida: glycoprotein [Ruttimann-Johnson 1994, Hofrichter 2002]
Subunits in Phanerochaete sordida: x * 45000, SDS-PAGE [Ruttimann-Johnson 1994]
Molecular weight in Phanerochaete sordida: 45000 Da (x * 45000, SDS-PAGE) [Ruttimann-Johnson 1994]; 45000 Da [Hofrichter 2002]
pH optimum in Phanerochaete sordida: MnPI: pI 5.3, MnPII: pI 4.2, MnPIII: pI 3.3 [Ruttimann-Johnson 1994]; 4-4.5 [Ruttimann-Johnson 1994]
pH range in Phanerochaete sordida: 2-6 (active in the range, below pH 2 and above pH 6: completely inactive) [Ruttimann-Johnson 1994]
Cloning in Phanerochaete sordida: isoenzymes MnPI, MnPII and MnPIII are encoded by separate genes [Ruttimann-Johnson 1994]
Purification in Phanerochaete sordida: MnPI, MnPII and MnPIII [Ruttimann-Johnson 1994]
Application in Phanerochaete sordida: degradation (enzyme is able to detoxify aflatoxin B1. Maximum elimination of 86.0% of aflatoxin B1 is observed after 48 h in a reaction mixture containing 5 nkat of enzyme, and the addition of Tween 80 enhances elimination. The treatment of aflatoxin B1 by 20 nkat MnP reduces the mutagenic activity by 69.2%. Analysis suggests that aflatoxin B1 is first oxidized to aflatoxin B1-8,9-epoxide and then hydrolyzed to aflatoxin B1-8,9-dihydrodiol) [Wang 2011]

Protein in Ganoderma lucidum: studied in [Hofrichter 2002, Songulashvili 2007]; A0A1I9KRQ0 [Chowdhary 2019]
Natural substrates and products in Ganoderma lucidum: 2 Mn(II) + 2 H+ + H2O2 -> 2 Mn(III) + 2 H2O [Chowdhary 2019]
Substrates and products in Ganoderma lucidum: Mn2+ + H+ + H2O2 -> Mn3+ + H2O [Hofrichter 2002]; phenol red + H2O2 -> ? [Songulashvili 2007]; gallic acid + H2O2 -> ? [Chowdhary 2019]
Cofactors in Ganoderma lucidum: heme [Chowdhary 2019]
Function in Ganoderma lucidum: physiological function (manganese peroxidase is a key contributor in the microbial ligninolytic system. It mainly oxidizes Mn2+ ions that remain present in wood and soils, into more reactive Mn3+ form, stabilized by fungal chelators like oxalic acids. Mn3+ acts as a diffusible redox intermediate, a low molecular weight compound, which breaks phenolic lignin and produces free radicals that have a tendency to disintegrate involuntarily) [Chowdhary 2019]
Source tissue in Ganoderma lucidum: culture condition (grown on potato dextrose agar) [Chowdhary 2019]; culture condition:wheat bran-grown cell [Chowdhary 2019]
Subunits in Ganoderma lucidum: x * 43000, SDS-PAGE [Chowdhary 2019]; x * 37720, SDS-PAGE [Chowdhary 2019]
pH optimum in Ganoderma lucidum: 4.5 [Chowdhary 2019]
Temperature optimum in Ganoderma lucidum: 30 °C [Chowdhary 2019]
Thermal stability in Ganoderma lucidum: 20-60 °C (stable at) [Chowdhary 2019]
Application in Ganoderma lucidum: biofuel production (microbial MnPs can convert lignin into biomass so that the sugar can be converted into biofuels) [Chowdhary 2019]; environmental protection (manganese peroxidases have a potential for degradation of many xenobiotic compounds and produce polymeric products formulated them into valuable tools for bioremediation purposes) [Chowdhary 2019]; maganese peroxidase (MnP) has a great application potential and ample opportunities in diverse area, such as alcohol, pulp and paper, biofuel, agriculture, cosmetic, textile, and food industries, detailed overview [Chowdhary 2019]
Names used in Ganoderma lucidum: Mn2+:H2O2 oxidoreductase [Chowdhary 2019]; MnP [Chowdhary 2019]

Protein in Trichophyton rubrum: LSK-27 [Bermek 2004]
Substrates and products in Trichophyton rubrum: H2O2 + 2,2'-azino-bis(3-ethyl)-benzothiazoline-6-sulfonic acid -> H2O + ? (oxidized at a faster rate in presence of Mn(II) than in absence of Mn(II)) [Bermek 2004]; H2O2 + 2,6-dimethoxyphenol -> H2O + ? (oxidized at a faster rate in presence of Mn(II) than in absence of Mn(II)) [Bermek 2004]; H2O2 + guaiacol -> H2O + ? (oxidized at a faster rate in presence of Mn(II) than in absence of Mn(II)) [Bermek 2004]; Mn2+ + H2O2 -> Mn3+ + H2O [Bermek 2004]; no oxidation of veratryl alcohol [Bermek 2004]
Metals and ions in Trichophyton rubrum: Mn2+ (2,2'-azino-bis(3-ethyl-benzothiazoline)-6-sulfonic acid, guaiacol and 2,6-dimethoxyphenol are oxidized at a faster rate in presence of Mn(II) than in absence of Mn(II)) [Bermek 2004]
KM in Trichophyton rubrum: 0.0064 mM for H2O2 (reaction with Mn2+) [Bermek 2004]; 0.063 mM for Mn2+ (reaction with H2O2) [Bermek 2004]
kcat in Trichophyton rubrum: 272.4 s-1 for H2O2 (reaction with Mn2+) [Bermek 2004]; 304.8 s-1 for Mn2+ (reactioin with H2O2) [Bermek 2004]
Subunits in Trichophyton rubrum: x * 42000, SDS-PAGE [Bermek 2004]
Molecular weight in Trichophyton rubrum: 42000 Da (x * 42000, SDS-PAGE) [Bermek 2004]
pI in Trichophyton rubrum: 8.2 (isoelectric focusing) [Bermek 2004]
Thermal stability in Trichophyton rubrum: 40 °C (60 min, stable) [Bermek 2004]; 50 °C (20% decrease of activity after 20 min, no further loss of activity after 60 min) [Bermek 2004]; 60 °C (80% loss of activity after 10 min, complete inactivation after 40 min) [Bermek 2004]; 70 °C (complete inactivation after 5 min) [Bermek 2004]
Stability in Trichophyton rubrum: enzyme is very stable when the molar concentration of H2O2 is 10times of the concentration of the enzyme. When the H2O2 concentration is 250fold and 1000fold of the MnP concentration, the MnP activity decreases by 14% and 45%, respectively, in the first 15 min and remains the same thereafter. When the H2O2 concentration is 5000times of the enzyme concentration, the enzyme activity rapidly decreases in 30 min and then continues to decrease, but at a slower rate [Bermek 2004]
Names used in Trichophyton rubrum: MnP [Bermek 2004]

Protein in Hypholoma frowardii: syn. Hypholoma, strain b19, agaric white rot basidomycete [Nuske 2002]; studied in [Hofrichter 2002]; mnp2 (B2BF37), B2BF38 (mnp2 (B2BF37): precursor. Molecular characterization of the basidiomycete isolate Nematoloma frowardii b19 and its manganese peroxidase places the fungus in the corticioid genus Phlebia) [Hilden 2008]
Natural substrates and products in Hypholoma frowardii: Mn2+ + H+ + H2O2 -> Mn3+ + H2O (important component of lignin degradation system) [Nuske 2002, Hofrichter 2002]; Mn2+ + H+ + H2O2 -> Mn3+ + H2O (involved in lignin-degradation) [Hofrichter 2002]
Substrates and products in Hypholoma frowardii: Mn2+ + H+ + H2O2 -> Mn3+ + H2O [Nuske 2002]; Mn2+ + H+ + H2O2 -> Mn3+ + H2O (product: Mn3+ oxidizes lignin) [Hofrichter 2002]; MnP oxidizes polycyclic aromatic hydrocarbons [Hofrichter 2002]; MnP oxidizes humic substances [Hofrichter 2002]; MnP oxidizes chlorophenols and arsenic-containing warefare agents [Hofrichter 2002]; MnP oxidizes nitroaromatic compounds [Hofrichter 2002]
Metals and ions in Hypholoma frowardii: MnP is induced by Mn2+ [Nuske 2002]
Activators (+) in Hypholoma frowardii: oxalate (potent chelator of Mn3+) [Nuske 2002]
Localisation in Hypholoma frowardii: extracellular [Nuske 2002, Hofrichter 2002]
Molecular weight in Hypholoma frowardii: 42000-50000 Da [Hofrichter 2002]
Temperature optimum in Hypholoma frowardii: 25 °C (assay at) [Nuske 2002]
Names used in Hypholoma frowardii: Nf b19 MNP2 [Hilden 2008]

Protein in Phanerodontia chrysosporium BKM-F 1767: studied in [Paszczynski 1986, Dass 1990, Pease 1992, Datta 1991, Paszczynski 1988]
Natural substrates and products in Phanerodontia chrysosporium BKM-F 1767: Mn2+ + H+ + H2O2 -> Mn3+ + H2O (important component of lignin degradation system) [Dass 1990]; Mn2+ + H+ + H2O2 -> Mn3+ + H2O (involved in lignin-degradation) [Datta 1991]
Substrates and products in Phanerodontia chrysosporium BKM-F 1767: Mn2+ + H+ + H2O2 -> Mn3+ + H2O [Dass 1990]; Mn2+ + H+ + H2O2 -> Mn3+ + H2O (little or no enzyme activity in absence of Mn2+; product: Mn3+ oxidizes vanillylacetone) [Pease 1992]; Mn2+ + H+ + H2O2 -> Mn3+ + H2O (little or no enzyme activity in absence of Mn2+; product: Mn3+ oxidizes phenol red) [Pease 1992]; enzyme oxidizes phenol red [Pease 1992]; in presence of Mn2+ enzyme oxidizes various organic compounds [Pease 1992]; phenol red + H2O2 -> ? [Pease 1992]; Mn2+ + H+ + H2O2 -> Mn3+ + H2O (product: Mn3+ oxidizes phenolic lignin model compounds) [Datta 1991]; Mn2+ + H+ + H2O2 -> Mn3+ + H2O (product: Mn3+ oxidizes vanillylacetone) [Datta 1991]; Mn2+ + H+ + H2O2 -> Mn3+ + H2O (product: Mn3+ oxidizes curcumin) [Paszczynski 1988]; in absence of H2O2 the enzyme shows Mn-dependent oxidase activity against glutathione, dithiothreitol and dihydroxymaleic acid, forming H2O2 at the expense of oxygen [Paszczynski 1988]; in presence of H2O2 and Mn2+ the enzyme oxidizes a variety of phenolic compounds, especially vinyl and syringyl side-chain substituted substrates [Paszczynski 1988]; in absence of H2O2 the enzyme oxidizes Mn-dependently NADPH+ to NADP+ [Paszczynski 1988]; in absence of H2O2 the enzyme oxidizes Mn-dependently NADH to NAD+ [Paszczynski 1988]

Protein in Musa x paradisiaca: studied in [Yadav 2012]
Substrates and products in Musa x paradisiaca: 2 KBr + 2 H+ + H2O2 -> Br2 + 2 H2O + 2 K+ [Yadav 2012]; 2 KI + 2 H+ + H2O2 -> I2 + 2 H2O + 2 K+ [Yadav 2012]; 2 Mn(II) + 2 H+ + H2O2 -> 2 Mn(III) + 2 H2O (the kcat value for the reaction is dependent of the Mn(III) chelator molecules malonate, lactate and oxalate, indicating that the enzyme oxidizes chelated Mn(II) to Mn(III)) [Yadav 2012]
KM in Musa x paradisiaca: 0.0095 mM for H2O2 (pH 4.5, 25°C) [Yadav 2012]; 0.021 mM for Mn(II) (pH 4.5, 25°C) [Yadav 2012]
kcat in Musa x paradisiaca: 6.7 s-1 for Mn(II) (pH 4.5, 25°C) [Yadav 2012]
kcat/KM in Musa x paradisiaca: 320 mM-1 s-1 for Mn(II) (pH 4.5, 25°C) [Yadav 2012]
Source tissue in Musa x paradisiaca: stem [Yadav 2012]
Subunits in Musa x paradisiaca: x * 43000, SDS-PAGE [Yadav 2012]
Molecular weight in Musa x paradisiaca: 43000 Da (x * 43000, SDS-PAGE) [Yadav 2012]
pH optimum in Musa x paradisiaca: 4.5 [Yadav 2012]
Temperature optimum in Musa x paradisiaca: 25 °C [Yadav 2012]
Purification in Musa x paradisiaca: from stem juice [Yadav 2012]
Names used in Musa x paradisiaca: MnP [Yadav 2012]

Protein in Bacillus velezensis: isolated from municipal sludge, Saudi Arabia [Al-Dhabi 2021]
Natural substrates and products in Bacillus velezensis: 2 Mn(II) + 2 H+ + H2O2 -> 2 Mn(III) + 2 H2O [Al-Dhabi 2021]
Substrates and products in Bacillus velezensis: 2,6-dimethoxyphenol + 2 H+ + H2O2 -> oxidized 2,6-dimethoxyphenol + 2 H2O [Al-Dhabi 2021]
Function in Bacillus velezensis: screening and tetracycline degrading efficiency of the five bacteria isolated from the municipal soil sludge, overview. The strain termed Al-Dhabi 140 from Bacillus velezensis shows the highest activity [Al-Dhabi 2021]; physiological function (the crude manganese peroxidase from Bacillus velezensis strain Al-Dhabi 140 shows an optimum degradation process and maximum removal efficacy of 87 mg/l at tetracycline concentration 143.75 mg/l, pH 6.9, and 8.04% inoculum) [Al-Dhabi 2021]
Source tissue in Bacillus velezensis: culture condition (strain Al-Dhabi 140 is grown in mineral salt medium containing 25, 50, 75, 100, 125, 150, 175 and 200 mg/l of tetracycline with 7% inoculum under shaking condition at 150 rpm.Tetracycline concentration in the culture medium is assayed after eight days. The degradation potential by strain Al-Dhabi 140 is 71 mg/l and 75.3 mg/l when the tetracycline concentration is 125 and 150 mg/l, respectively) [Al-Dhabi 2021]
Variants in Bacillus velezensis: usage of a fibrous bed reactor to culture of Bacilllus velezensis strain Al-Dhabi 140 on fibrous matrix to transform tetracycline in synthetic wastewater. The transformed product of tetracycline from the fibrous bed reactor is evident by the activity of ligninolytic enzymes produced by Bacillus velezensis strain Al-Dhabi 140 in reactor. Decrease in antibacterial potency by tetracycline degradation is obtained after 10 days. The zone of inhibition is 24 mm at day 1 and 9 mm at day 10 [Al-Dhabi 2021]
Molecular weight in Bacillus velezensis: 46000 Da (gel filtration) [Al-Dhabi 2021]
pH optimum in Bacillus velezensis: 7 [Al-Dhabi 2021]
Temperature optimum in Bacillus velezensis: 30 °C [Al-Dhabi 2021]
Temperature range in Bacillus velezensis: 20-35 °C (the activity increases raising culture initial temperature from 20°C to 35°C, with a maximum degrading value of 76.7 mg/l at 35°C, which is 1.5fold higher than that at 20°C) [Al-Dhabi 2021]
Purification in Bacillus velezensis: native enzyme from cell free supernatant of bacterial culture, followed by ultrafiltration and gel filtration [Al-Dhabi 2021]
Application in Bacillus velezensis: degradation (fibrous bed culture of Bacillus velezensis strain Al-Dhabi 140 might be an efficient strain for tetracycline removal from artificial wastewater, even from natural wastewater) [Al-Dhabi 2021]; environmental protection (fibrous bed culture of Bacillus velezensis strain Al-Dhabi 140 might be an efficient strain for tetracycline removal from artificial wastewater, even from natural wastewater) [Al-Dhabi 2021]

Protein in Trametes sp. 48424: studied in [Chowdhary 2019]
Natural substrates and products in Trametes sp. 48424: 2 Mn(II) + 2 H+ + H2O2 -> 2 Mn(III) + 2 H2O [Chowdhary 2019]
Substrates and products in Trametes sp. 48424: veratric acid + H2O2 -> ? + 2 H2O [Chowdhary 2019]
Cofactors in Trametes sp. 48424: heme [Chowdhary 2019]
Function in Trametes sp. 48424: physiological function (manganese peroxidase is a key contributor in the microbial ligninolytic system. It mainly oxidizes Mn2+ ions that remain present in wood and soils, into more reactive Mn3+ form, stabilized by fungal chelators like oxalic acids. Mn3+ acts as a diffusible redox intermediate, a low molecular weight compound, which breaks phenolic lignin and produces free radicals that have a tendency to disintegrate involuntarily) [Chowdhary 2019]
Source tissue in Trametes sp. 48424: culture condition (grown on potato dextrose broth (PDB)) [Chowdhary 2019]
Subunits in Trametes sp. 48424: x * 49000, SDS-PAGE [Chowdhary 2019]
pH optimum in Trametes sp. 48424: 5 [Chowdhary 2019]
Temperature optimum in Trametes sp. 48424: 70 °C [Chowdhary 2019]
Application in Trametes sp. 48424: biofuel production (microbial MnPs can convert lignin into biomass so that the sugar can be converted into biofuels) [Chowdhary 2019]; environmental protection (manganese peroxidases have a potential for degradation of many xenobiotic compounds and produce polymeric products formulated them into valuable tools for bioremediation purposes) [Chowdhary 2019]; maganese peroxidase (MnP) has a great application potential and ample opportunities in diverse area, such as alcohol, pulp and paper, biofuel, agriculture, cosmetic, textile, and food industries, detailed overview [Chowdhary 2019]
Names used in Trametes sp. 48424: Mn2+:H2O2 oxidoreductase [Chowdhary 2019]; MnP [Chowdhary 2019]

Protein in Phanerodontia chrysosporium VKM F-1767: studied in [Aitken 1989, Aitken 1990, Palma 2000]
Natural substrates and products in Phanerodontia chrysosporium VKM F-1767: Mn2+ + H+ + H2O2 -> Mn3+ + H2O (involved in lignin-degradation) [Aitken 1989, Palma 2000]
Substrates and products in Phanerodontia chrysosporium VKM F-1767: Mn2+ + H+ + H2O2 -> Mn3+ + H2O (oxidizes Mn2+ to Mn3+ in the presence of organic acid chelators; product: Mn3+-chelate-complexes catalyze decarboxylation and demeth(ox)ylation of aromatic substrates) [Aitken 1989]; Mn2+ + H+ + H2O2 -> Mn3+ + H2O (oxidizes Mn2+ to Mn3+ in the presence of organic acid chelators; product: Mn3+ oxidizes guaiacol) [Aitken 1989]; catalytic cycle with oxidized intermediates MnP compound I and II [Aitken 1989, Aitken 1990]; Mn2+ + H+ + H2O2 -> Mn3+ + H2O (role of manganese in organic compound oxidations by MnP is to serve as a one-electron transfer mediator; product: Mn3+ complex oxidizes a variety of organic substrates) [Aitken 1990]; Mn2+ + H+ + H2O2 -> Mn3+ + H2O (role of manganese in organic compound oxidations by MnP is to serve as a one-electron transfer mediator; product: Mn3+ oxidizes phenolic lignin model compounds) [Aitken 1990]; Mn2+ + H+ + H2O2 -> Mn3+ + H2O (role of manganese in organic compound oxidations by MnP is to serve as a one-electron transfer mediator; product: Mn3+-chelate-complexes catalyze decarboxylation and demeth(ox)ylation of aromatic substrates) [Aitken 1990]; enzyme oxidizes 2,2-azino-di-3-ethylbenzothiazoline-6-sulfonate [Aitken 1990]; Mn2+ + H+ + H2O2 -> Mn3+ + H2O (product: Mn3+ oxidizes 2,6-dimethoxyphenol) [Palma 2000]; Mn2+-independent peroxidase activity on 2,6-dimethoxyphenol and veratryl alcohol [Palma 2000]; enzyme oxidizes a variety of organic compounds in presence, but not in absence of Mn2+ [Palma 2000]; no activity with veratryl alcohol [Palma 2000]

Protein in Phlebia brevispora: white rot fungus, strain HHB-7030-sp [Ruttimann 1992]; studied in [Hofrichter 2002]
Natural substrates and products in Phlebia brevispora: Mn2+ + H+ + H2O2 -> Mn3+ + H2O (product: the product Mn3+ is involved in the oxidative degradation of lignin in white-rot basidiomycetes, induced by Mn2+) [Ruttimann 1992]; Mn2+ + H+ + H2O2 -> Mn3+ + H2O [Hofrichter 2002]
Substrates and products in Phlebia brevispora: Mn2+ + H+ + H2O2 -> Mn3+ + H2O [Ruttimann 1992]
Metals and ions in Phlebia brevispora: MnP synthesis depends on Mn2+ in growth medium [Ruttimann 1992]
Activators (+) in Phlebia brevispora: H2O2 (H2O2-dependent) [Ruttimann 1992]; oxygen (stimulates) [Ruttimann 1992]
Localisation in Phlebia brevispora: extracellular [Ruttimann 1992, Hofrichter 2002]
Post-translational modification in Phlebia brevispora: glycoprotein [Hofrichter 2002]
Temperature optimum in Phlebia brevispora: 30 °C (assay at) [Ruttimann 1992]
Purification in Phlebia brevispora: partial purification [Ruttimann 1992]

Protein in Alcaligenes faecalis / Bacillus cereus: studied in [Chowdhary 2019]
Natural substrates and products in Alcaligenes faecalis / Bacillus cereus: 2 Mn(II) + 2 H+ + H2O2 -> 2 Mn(III) + 2 H2O [Chowdhary 2019]
Substrates and products in Alcaligenes faecalis / Bacillus cereus: phenol red + H2O2 -> ? [Chowdhary 2019]
Cofactors in Alcaligenes faecalis / Bacillus cereus: heme [Chowdhary 2019]
Function in Alcaligenes faecalis / Bacillus cereus: physiological function (manganese peroxidase is a key contributor in the microbial ligninolytic system. It mainly oxidizes Mn2+ ions that remain present in wood and soils, into more reactive Mn3+ form, stabilized by fungal chelators like oxalic acids. Mn3+ acts as a diffusible redox intermediate, a low molecular weight compound, which breaks phenolic lignin and produces free radicals that have a tendency to disintegrate involuntarily) [Chowdhary 2019]
Source tissue in Alcaligenes faecalis / Bacillus cereus: culture condition (grown on GPYM agar plates) [Chowdhary 2019]
Subunits in Alcaligenes faecalis / Bacillus cereus: x * 43000, SDS-PAGE [Chowdhary 2019]
Application in Alcaligenes faecalis / Bacillus cereus: biofuel production (microbial MnPs can convert lignin into biomass so that the sugar can be converted into biofuels) [Chowdhary 2019]; environmental protection (manganese peroxidases have a potential for degradation of many xenobiotic compounds and produce polymeric products formulated them into valuable tools for bioremediation purposes) [Chowdhary 2019]; maganese peroxidase (MnP) has a great application potential and ample opportunities in diverse area, such as alcohol, pulp and paper, biofuel, agriculture, cosmetic, textile, and food industries, detailed overview [Chowdhary 2019]
Names used in Alcaligenes faecalis / Bacillus cereus: Mn2+:H2O2 oxidoreductase [Chowdhary 2019]; MnP [Chowdhary 2019]

Protein in Trametes villosa: studied in [Chowdhary 2019]
Natural substrates and products in Trametes villosa: 2 Mn(II) + 2 H+ + H2O2 -> 2 Mn(III) + 2 H2O [Chowdhary 2019]
Cofactors in Trametes villosa: heme [Chowdhary 2019]
Function in Trametes villosa: physiological function (manganese peroxidase is a key contributor in the microbial ligninolytic system. It mainly oxidizes Mn2+ ions that remain present in wood and soils, into more reactive Mn3+ form, stabilized by fungal chelators like oxalic acids. Mn3+ acts as a diffusible redox intermediate, a low molecular weight compound, which breaks phenolic lignin and produces free radicals that have a tendency to disintegrate involuntarily) [Chowdhary 2019]
Source tissue in Trametes villosa: culture condition:sugarcane bagasse-grown cell [Chowdhary 2019]
Temperature optimum in Trametes villosa: 22 °C [Chowdhary 2019]
pH stability in Trametes villosa: 7 (stable at) [Chowdhary 2019]
Application in Trametes villosa: biofuel production (microbial MnPs can convert lignin into biomass so that the sugar can be converted into biofuels) [Chowdhary 2019]; environmental protection (manganese peroxidases have a potential for degradation of many xenobiotic compounds and produce polymeric products formulated them into valuable tools for bioremediation purposes) [Chowdhary 2019]; maganese peroxidase (MnP) has a great application potential and ample opportunities in diverse area, such as alcohol, pulp and paper, biofuel, agriculture, cosmetic, textile, and food industries, detailed overview [Chowdhary 2019]
Names used in Trametes villosa: Mn2+:H2O2 oxidoreductase [Chowdhary 2019]; MnP [Chowdhary 2019]

Protein in Fomes fomentarius: strain 649. No activity in strain 938 [Songulashvili 2007]; studied in [Elisashvili 2009]
Natural substrates and products in Fomes fomentarius: the enzyme is essential for lignin degradation [Elisashvili 2009]
Substrates and products in Fomes fomentarius: phenol red + H2O2 -> ? [Songulashvili 2007]
Metals and ions in Fomes fomentarius: Manganese [Elisashvili 2009]
Specific activity in Fomes fomentarius: enzyme yield is species-dependent and strain-dependent, the carbon source and lignocellulosic substrate play a crucial role in enzyme production [Elisashvili 2009]
Localisation in Fomes fomentarius: extracellular [Elisashvili 2009]
Application in Fomes fomentarius: industry (the ligninolytic enzymes of Basidiomycete are of fundamental importance for the efficient bioconversion of plant residues and they are prospective for the various biotechnological applications in pulp and paper, food, textile and dye industries, bioremediation, cosmetics, analytic biochemistry, and many others) [Elisashvili 2009]
Names used in Fomes fomentarius: manganese peroxidase [Elisashvili 2009]; manganese-dependent peroxidase [Elisashvili 2009]; MnP [Elisashvili 2009]

References:
[Paszczynski 1986] Paszczynski, A.; Huynh, V.B.; Crawford, R.L. Comparison of ligninase-I and peroxidase-M2 from the white-rot fungus Phanerochaete chrysosporium (1986), Arch. Biochem. Biophys., 244, 750-765.
[Aitken 1989] Aitken, M.; Irvine, R.L. Stability testing of ligninase and Mn-peroxidase from Phanerochaete chrysosporium (1989), Biotechnol. Bioeng., 34, 1251-1260.
[Dass 1990] Dass, S.B.; Reddy, C.A. Characterization of extracellular peroxidases produced by acetate-buffered cultures of the lignin-degrading basidiomycete Phanerochaete chrysosporium (1990), FEMS Microbiol. Lett., 69, 221-224.
[Ruttimann 1992] Ruttimann, C.; Schwember, E.; Salas, L.; Cullen, D.; Vicuna, R. Ligninolytic enzymes of the white rot basidiomycetes Phlebia brevispora and Ceriporiopsis subvermispora (1992), Biotechnol. Appl. Biochem., 16, 64-76.
[Pease 1992] Pease, E.A.; Tien, M. Heterogeneity and regulation of manganese peroxidases from Phanerochaete chrysosporium (1992), J. Bacteriol., 174, 3532-3540.
[Aitken 1990] Aitken, M.; Irvine, R.L. Characterization of reactions catalyzed by manganese peroxidase from Phanerochaete chrysosporium (1990), Arch. Biochem. Biophys., 276, 405-414.
[Datta 1991] Datta, A.; Bettermann, A.; Kirk, T.K. Identification of a specific manganese peroxidase among ligninolytic enzymes secreted by Phanerochaete chrysosporium during wood decay (1991), Appl. Environ. Microbiol., 57, 1453-1460.
[Paszczynski 1988] Paszczynski, A.; Crawford, R.L.; Huynh, V.B. Manganese peroxidase from Phanerochaete chrysosporium: Purification (1988), Methods Enzymol., 161, 264-270.
[Ruttimann-Johnson 1994] Ruttimann-Johnson, C.; Cullen, D.; Lamar, R.T. Manganese peroxidases of the white rot fungus Phanerochaete sordida (1994), Appl. Environ. Microbiol., 60, 599-605.
[Matsubara 1996] Matsubara, M.; Suzuki, J.; Deguchi, T.; Miura, M.; Kitaoka, Y. Characterization of manganese peroxidases from the hyperlignolytic fungus IZU-154 (1996), Appl. Environ. Microbiol., 62, 4066-4072.
[Nuske 2002] Nuske, J.; Scheibner, K.; Dornberger, U.; Ullrich, R.; Hofrichter, M. Large scale production of manganese-peroxidase using agaric white-rot fungi (2002), Enzyme Microb. Technol., 30, 556-561.
[Palma 2000] Palma, C.; Martinez, A.T.; Lema, J.M.; Martinez, M.J. Different fungal manganese-oxidizing peroxidases: A comparison between Bjerkandera sp. and Phanerochaete chrysosporium (2000), J. Biotechnol., 77, 235-245.
[Hofrichter 2002] Hofrichter, M. Review: Lignin conversion by manganese peroxidase (MnP) (2002), Enzyme Microb. Technol., 30, 454-466.
[Bermek 2004] Bermek, H.; Yazici, H.; Ozturk, H.; Tamerler, C.; Jung, H.; Li, K.; Brown, K.M.; Ding, H.; Xu, F. Purification and characterization of manganese peroxidase from wood-degrading fungus Trichophyton rubrum LSK-27 (2004), Enzyme Microb. Technol., 35, 87-92.
[de la Rubia 2002] de la Rubia, T.; Linares, A.; Perez, J.; Munoz-Dorado, J.; Romera, J.; Martinez, J. Characterization of manganese-dependent peroxidase isoenzymes from the ligninolytic fungus Phanerochaete flavido-alba (2002), Res. Microbiol., 153, 547-554.
[Songulashvili 2007] Songulashvili, G.; Elisashvili, V.; Wasser, S.P.; Nevo, E.; Hadar, Y. Basidiomycetes laccase and manganese peroxidase activity in submerged fermentation of food industry wastes (2007), Enzyme Microb. Technol., 41, 57-61.
[Hilden 2008] Hilden, K.S.; Bortfeldt, R.; Hofrichter, M.; Hatakka, A.; Lundell, T.K. Molecular characterization of the basidiomycete isolate Nematoloma frowardii b19 and its manganese peroxidase places the fungus in the corticioid genus Phlebia (2008), Microbiology, 154, 2371-2379.
[Elisashvili 2009] Elisashvili, V.; Kachlishvili, E. Physiological regulation of laccase and manganese peroxidase production by white-rot Basidiomycetes (2009), J. Biotechnol., 144, 37-42.
[Wang 2011] Wang, J.; Ogata, M.; Hirai, H.; Kawagishi, H. Detoxification of aflatoxin B1 by manganese peroxidase from the white-rot fungus Phanerochaete sordida YK-624 (2011), FEMS Microbiol. Lett., 314, 164-169.
[Yadav 2012] Yadav, P.; Singh, V.K.; Yadav, M.; Singh, S.K.; Yadava, S.; Yadav, K.D. Purification and characterization of Mn-peroxidase from Musa paradisiaca (banana) stem juice (2012), Indian J. Biochem. Biophys., 49, 42-48.
[Al-Dhabi 2021] Al-Dhabi, N.A.; Esmail, G.A.; Valan Arasu, M. Effective degradation of tetracycline by manganese peroxidase producing Bacillus velezensis strain Al-Dhabi 140 from Saudi Arabia using fibrous-bed reactor (2021), Chemosphere, 268, 128726 .
[Chowdhary 2019] Chowdhary, P.; Shukla, G.; Raj, G.; Ferreira, L.; Bharagava, R. Microbial manganese peroxidase a ligninolytic enzyme and its ample opportunities in research (2019), SN Appl. Sci., 1, 45 .